aspartic beta semi-aldehyde dehydrogenase (HOM2, UniProt P13663)

Organism: Saccharomyces cerevisiae S288C
EC: 1.2.1.11

Function:
Catalyzes the NADPH-dependent formation of L-aspartate-semialdehyde (L-ASA) by the reductive dephosphorylation of L-aspartyl-4-phosphate.

Reactions catalysed:
L-Aspartyl-4-phosphate + Hydrogen Ion + NADPH => Phosphate + NADP + L-Aspartate-semialdehyde